Benzoate degradation via hydroxylation (ec00362)

Organism: Escherichia coli K-12 MG1655
Source: ECMDB

Proteins
2-keto-4-pentenoate hydratase (mhpD, b0350, P77608); 3-ketoacyl-CoA thiolase (fadA, b3845, P21151); 3-ketoacyl-CoA thiolase_ (fadI, b2342, P76503); 4-hydroxy-2-oxovalerate aldolase (mhpE, b0352, P51020); 4-oxalocrotonate tautomerase (EC:5.3.2.-) (pptA, b1461, P31992); Acetaldehyde dehydrogenase (mhpF, b0351, P77580); Acetyl-CoA acetyltransferase (atoB, b2224, P76461); Beta-ketoadipyl-CoA thiolase (paaJ, b1397, P0C7L2); Fatty acid oxidation complex subunit alpha (fadB, b3846, P21177); Fatty acid oxidation complex subunit alpha_ (fadJ, b2341, P77399); Probable 3-hydroxybutyryl-CoA dehydrogenase (paaH, b1395, P76083); Probable acetyl-CoA acetyltransferase (yqeF, b2844, Q46939); Probable enoyl-CoA hydratase paaF (paaF, b1393, P76082); Probable enoyl-CoA hydratase paaG (paaG, b1394, P77467)

Metabolites
2-Hydroxy-2,4-pentadienoate; 2-Maleylacetate; 2-Pyrocatechuic acid; 3-Hydroxybutyryl-CoA; 3-Oxo-5,6-dehydrosuberyl-CoA; 3-Oxoacyl-CoA; 3-Oxoadipyl-CoA; 4-Carboxy-4-hydroxy-2-oxoadipate; 4-Hydroxy-2-oxopentanoate; 4-Hydroxybenzoic acid; Acetaldehyde; Acetoacetyl-CoA; Acetyl-CoA; Coenzyme A; Crotonoyl-CoA; Glutaryl-CoA; Hydrogen ion; Hydroquinone; NAD; NADH; NADP; NADPH; Oxalacetic acid; Pyrocatechol; Pyruvic acid; Succinyl-CoA; Water; trans-2,3-Dehydroacyl-CoA

Reactions of these enzymes among the pathway's metabolites
1. 4-hydroxy-2-oxopentanoate + 4-Hydroxy-2-oxopentanoate => Pyruvic acid + Acetaldehyde; enzyme: 4-hydroxy-2-oxovalerate aldolase (mhpE)
2. 3-Oxoadipyl-CoA + Coenzyme A => Acetyl-CoA + Succinyl-CoA; enzyme: Beta-ketoadipyl-CoA thiolase (paaJ)
3. 2 Acetyl-CoA <=> Acetoacetyl-CoA + Coenzyme A (R00238; PMID 21988831); enzyme: 3-ketoacyl-CoA thiolase (fadA), 3-ketoacyl-CoA thiolase_ (fadI), Acetyl-CoA acetyltransferase (atoB), Probable acetyl-CoA acetyltransferase (yqeF)
4. Acetoacetyl-CoA + Coenzyme A => Acetyl-CoA + Succinyl-CoA; enzyme: 3-ketoacyl-CoA thiolase (fadA), 3-ketoacyl-CoA thiolase_ (fadI)
5. 3-Hydroxybutyryl-CoA <=> Crotonoyl-CoA + Water (PMID 21988831); enzyme: Fatty acid oxidation complex subunit alpha (fadB), Fatty acid oxidation complex subunit alpha_ (fadJ)
6. Crotonoyl-CoA => Water + 3-Hydroxybutyryl-CoA; enzyme: Probable enoyl-CoA hydratase paaF (paaF)
7. 3-Hydroxybutyryl-CoA => Crotonoyl-CoA; enzyme: Fatty acid oxidation complex subunit alpha_ (fadJ)
8. 3-Hydroxybutyryl-CoA + NAD => NADH + Hydrogen ion + Acetoacetyl-CoA; enzyme: Probable enoyl-CoA hydratase paaF (paaF)